Text mining of the figure suggests these Homo sapiens genes: LBR, KRAS, PTEN, BRAF, MTOR

Caption: Mechanisms of RTK activation. Gain of function mutation (A); gene translocation (B); autocrine/paracrine loop activation (C); and signalling pathway deregulation related to altered effectors of the RTK pathway (D).
Paper: Targeted Therapies: The Rare Cancer Paradigm. Marco A. Pierotti, et al. Mol Oncol. 2010 Feb;4(1):19-37. PMC5527958, Figure 1
Pathway figure: RTK activation
